Pathway figure: Expression heatmap of genes in the lignin biosynthesis pathway in linalool-type and borneol-type camphor trees
Paper: Integration of transcriptomics and metabolomics provides insights into secondary cell wall deposition and terpenoid biosynthesis during stem development in Camphora officinarum. Jiexi Hou, et al. BMC Genomics. 2026;27(NA). PMC12772037, F5

Caption: Expression heatmap of genes in the lignin biosynthesis pathway in linalool-type and borneol-type camphor trees. The pathway was constructed based on the ‘Monolignol biosynthesis’ pathway (M00039) from the KEGG Pathway Database (https://www.kegg.jp/pathway/map00940). Enzymatic products are depicted as nodes and gene symbols are highlighted in azure. Panels 1–4 and 5–8, designated as LS1-4 and BS1-4, represent S1-S4 developmental stages of linalool-type and borneol-type camphor trees, respectively. Genes identified exclusively in the WGCNA analysis of the linalool or borneol chemotype were highlighted in orange and purple, respectively, while those common to both chemotypes were highlighted in azure. Dotted lines denote the two non-conserved bypass reactions within the plant kingdom, including the bypass of the second HCT [15, 40] and the bypass of the Caffeoyl shikimate pathway [8]. PAL, phenylalanine ammonia-lyase; C4H, Cinnamate 4-hydroxylase; 4CL, 4-coumarate–CoA ligase; HCT, shikimate O-hydroxycinnamoyltransferase; C3'H, 5-O-(4-coumaroyl)-D-quinate 3'-monooxygenase; CSE, caffeoylshikimate esterase; CCoAOMT, caffeoyl-CoA O-methyltransferase; CCR, cinnamoyl-CoA reductase; CAD, cinnamyl-alcohol dehydrogenase; F5H, ferulate-5-hydroxylase; COMT, caffeic acid 3-O-methyltransferase
